Schematic of the desaturation and elongation biosynthetic pathway of essential dietary fatty acids to longer chain fats
Association of Plasma Omega-3 and Omega-6 Lipids with Burden of Disease Measures in Bipolar Subjects. Simon J. Evans, et al. J Psychiatr Res. ;46(11):1435-1441. PMC3495133, F1

Schematic of the desaturation and elongation biosynthetic pathway of essential dietary fatty acids to longer chain fats. Precursors of the eicosanoid class of signaling molecules are also highlighted. n-6 acronyms: LA, linoleic acid; GLA, gamma-linolenic acid; DGLA, dihomo-gamma-linolenic acid; AA, arachidonic acid. n-3 acronyms: ALA, alpha-linolenic acid, EPA, eicosapentaenoic acid; DHA, docosahexaenoic acid. Enzyme acronyms: FADS1, fatty acid desaturase 1; FADS2 fatty acid desaturase 2.

Automatic matches of the figure's words to Homo sapiens gene names (unchecked): FADS2, GLA, FADS1
